Dobutamine
Rattus norvegicus, Comparative Toxicogenomics Database, MeSH D004280

Dobutamine results in increased expression of mRNA:
- Comt, Phgdh (PMID 12423672)
- Tgfb1, Tgfb2 (PMID 16760913)
- Cpt1a (PMID 8479178)
- Hmox1 (PMID 15179140)
- Il1b (PMID 9387890)
- Scnn1g (PMID 16638327)

Dobutamine results in increased expression of protein:
- Cpt1a (PMID 8479178)
- Hmox1 (PMID 15179140)

Dobutamine results in increased activity of protein:
- G6pd (PMID 1978808)
- Gk (PMID 12736183)

Dobutamine results in decreased expression of mRNA:
- Il6, Tnf (PMID 12423672)

Dobutamine results in increased phosphorylation of protein:
- Mapk1, Mapk3 (PMID 16760913)

Dobutamine deficiency results in increased degradation of protein:
- Sptan1 (PMID 15849228)

Dobutamine results in decreased secretion of protein:
- Tnf (PMID 12423672)

Interactions in context:
- Dobutamine binds to and results in increased activity of ADRB1 protein (PMID 10192281)
- [Dobutamine co-treated with ICI 118551] results in decreased expression of ADRB1 mRNA (PMID 19719783)
- [Dobutamine co-treated with ICI 118551] results in decreased expression of ADRB1 protein (PMID 19719783)
- Dobutamine inhibits the reaction [Iodocyanopindolol binds to ADRB1 protein] (PMID 8096834)
- Oxygen deficiency results in increased susceptibility to [Dobutamine binds to and results in increased activity of ADRB1 protein] (PMID 10192281)
- [Dobutamine co-treated with ICI 118551] results in increased expression of ADRB3 mRNA (PMID 19719783)
- [Dobutamine co-treated with ICI 118551] results in increased expression of ADRB3 protein (PMID 19719783)
- Dobutamine results in increased activity of [JUN protein binds to JUND protein binds to FOS protein] (PMID 15179140)
- Metoprolol inhibits the reaction [Dobutamine results in increased activity of [JUN protein binds to JUND protein binds to FOS protein]] (PMID 15179140)
- N-(2-(4-bromocinnamylamino)ethyl)-5-isoquinolinesulfonamide inhibits the reaction [Dobutamine results in increased activity of [JUN protein binds to JUND protein binds to FOS protein]] (PMID 15179140)
- GH1 protein promotes the reaction [Dobutamine results in increased metabolism of Lipids] (PMID 14981226)
- esmolol inhibits the reaction [Dobutamine results in increased expression of HMOX1 protein] (PMID 16627864)
- Metoprolol inhibits the reaction [Dobutamine results in increased expression of HMOX1 mRNA] (PMID 15179140)
- Metoprolol inhibits the reaction [Dobutamine results in increased expression of HMOX1 protein] (PMID 15179140)
- N-(2-(4-bromocinnamylamino)ethyl)-5-isoquinolinesulfonamide inhibits the reaction [Dobutamine results in increased expression of HMOX1 mRNA] (PMID 15179140)
- N-(2-(4-bromocinnamylamino)ethyl)-5-isoquinolinesulfonamide inhibits the reaction [Dobutamine results in increased expression of HMOX1 protein] (PMID 15179140)
- IGF1 protein results in increased susceptibility to Dobutamine (PMID 17184500)
- [Dobutamine co-treated with ICI 118551] results in increased activity of MAPK1 protein (PMID 19719783)
- [Dobutamine co-treated with ICI 118551] results in increased activity of MAPK3 protein (PMID 19719783)
- [Dobutamine co-treated with ICI 118551] results in increased activity of MAPK9 protein (PMID 19719783)

Effects on cell and tissue processes:
- [Vehicle Emissions results in increased susceptibility to Dobutamine] which results in increased cardiac muscle contraction, in Heart (PMID 38466202)
- Air Pollutants, Occupational inhibits the reaction [Dobutamine results in increased positive regulation of cardiac muscle contraction], in Heart (PMID 32931794)
- Dobutamine results in increased positive regulation of cardiac muscle contraction, in Heart (PMID 32931794)
- Dobutamine affects regulation of blood pressure, in Cardiovascular System (PMID 2986993)
- Dobutamine results in increased regulation of blood pressure, in Cardiovascular System (PMID 16242524, 3001267)
- Prazosin inhibits the reaction [Dobutamine affects regulation of blood pressure], in Cardiovascular System (PMID 2986993)
- Carnitine inhibits the reaction [Streptozocin promotes the reaction [Dobutamine results in increased regulation of heart rate]], in Heart (PMID 16423284)
- Dobutamine affects regulation of heart rate, in Heart (PMID 2986993, 2995648)
- Dobutamine results in increased regulation of heart rate, in Heart (PMID 16423284, 2885411, 3001267)
- Isoproterenol inhibits the reaction [Dobutamine affects regulation of heart rate], in Heart (PMID 2995648)
- Isoproterenol inhibits the reaction [Dobutamine results in increased regulation of heart rate], in Heart (PMID 2885411)
- Propranolol inhibits the reaction [Dobutamine affects regulation of heart rate], in Heart (PMID 2995648)
- Streptozocin promotes the reaction [Dobutamine results in increased regulation of heart rate], in Heart (PMID 16423284)
- Dobutamine affects vasodilation, in Lung, Blood Vessels (PMID 9751225)
- Dobutamine results in increased vasodilation, in Mesenteric Arteries (PMID 23760256)
- lead acetate inhibits the reaction [Dobutamine results in increased vasodilation], in Mesenteric Arteries (PMID 23760256)
- Nicotine inhibits the reaction [Dobutamine affects vasodilation], in Lung, Blood Vessels (PMID 9751225)
